N-oleoyl taurine
Mus musculus, Comparative Toxicogenomics Database, MeSH C581016

Effects on cell and tissue processes:
- [[Cannabidiol affects lipid metabolic process] which affects taurine metabolic process] which results in increased abundance of N-oleoyl taurine, in Eye (PMID 30550613)
- [Cannabidiol affects lipid metabolic process] which results in increased abundance of N-oleoyl taurine, in Eye (PMID 30550613)
- [Cannabidiol affects taurine metabolic process] which results in increased abundance of N-oleoyl taurine, in Eye (PMID 30550613)
